PTPN2: pathway-derived functional interactions
Reactome functional interaction network. Organism: Homo sapiens.

PTPN2 acts on [activation, catalysis, same complex, shared input] STAT1.
PTPN2 acts on [activation, same complex, shared input] JAK1.
PTPN2 acts on [activation] CSF1, CSF1R, EGF, EGFR, GAB1, GRB2, JAK3, KDR, PDGFB, PDGFRB, SHC1, SOS1, SRC, STAT3, STAT5A, STAT5B, STAT6, VEGFA.
PTPN2 acts on and is acted on by [activation, catalysis] HGF, MET.
PTPN2 inhibits (-) [inhibition] PTPN1.
PTPN2 is acted on by [activation, catalysis] EIF2AK2.
PTPN2 is acted on by [activation, inhibition] INS, INSR.
PTPN2 is acted on by [activation] KPNA2, KPNB1, LMAN1.
PTPN2 is functionally linked, without direction, to [same complex, shared input] IFNG, IFNGR1, ITGA1, ITGB1, JAK2.
PTPN2 is functionally linked, without direction, to [same reaction] EIF2A.
PTPN2 is functionally linked, without direction, to [shared input] PIAS1.